# Cytoskeleton-binding toxin CbtA (cbtA, b2005, UniProt P64524)

Organism: Escherichia coli K-12 MG1655
General function: regulation of cell shape
Specific function: Toxic component of a type IV toxin-antitoxin (TA) module. Interacts with cytoskeletal proteins FtsZ and MreB; inhibits FtsZ GTP-dependent polymerization and GTPase activity as well as MreB ATP-dependent polymerization. Binds to both the N- and C-terminus of FtsZ, likely blocking its polymerization. Overexpression results in inhibition of growth in liquid cultures and decrease in colony formation; these effects are overcome by concomitant expression of antitoxin CbeA (YeeU). In other experiments after 6 hours cells are lemon-shaped and by 24 hours those that have not lysed are spherical with diminished polar regions. Toxic effects are neutralized by cognate antitoxin CbeA, although there is no direct interaction between the 2 proteins.

## Gene Ontology
Function: cytoskeletal protein binding; programmed cell death; regulation of cell shape